Trp63: innate immunity interactions
Curated in InnateDB. Organism: Mus musculus.

- Sox2 physically associates with Trp63 gene (physical association; Trp63 DNA). chromatin immunoprecipitation assay, squamous epithelial cell, squamous cell carcinoma cell, PMID 24909994